Organism: Cutibacterium acnes (strain DSM 16379 / KPA171202) (Propionibacterium acnes)

Sub-pathway: (S)-dihydroorotate from bicarbonate
Step 1 of 3: Carbamoyl phosphate synthase large chain, gene carB (PPA1000), UniProt Q6A914, EC 6.3.4.16, 6.3.5.5
  hydrogencarbonate + L-glutamine + 2 ATP + H2O = carbamoyl phosphate + L-glutamate + 2 ADP + phosphate + 2 H(+) [RHEA:18633]
  hydrogencarbonate + NH4(+) + 2 ATP = carbamoyl phosphate + 2 ADP + phosphate + 2 H(+) [RHEA:18029]
  Cofactors: Mg(2+), Mn(2+)
  Evidence for the pathway: by sequence model
Step 2 of 3: Aspartate carbamoyltransferase catalytic subunit, gene pyrB (PPA0997), UniProt Q6A917, EC 2.1.3.2
  carbamoyl phosphate + L-aspartate = N-carbamoyl-L-aspartate + phosphate + H(+) [RHEA:20013]
  Evidence for the pathway: by sequence model

Sub-pathway: orotate from (S)-dihydroorotate (NAD(+) route)
Step 1 of 1: Dihydroorotate dehydrogenase B (NAD(+)), catalytic subunit, gene pyrD (PPA1002), UniProt Q6A912, EC 1.3.1.14
  (S)-dihydroorotate + NAD(+) = orotate + NADH + H(+) [RHEA:13513]
  Cofactors: FMN
  Location: Cytoplasm

Sub-pathway: UMP from orotate
Step 1 of 2: Orotate phosphoribosyltransferase, gene pyrE (PPA1004), UniProt Q6A910, EC 2.4.2.10
  orotidine 5'-phosphate + diphosphate = orotate + 5-phospho-alpha-D-ribose 1-diphosphate [RHEA:10380]
  Cofactors: Mg(2+)
  Function: Catalyzes the transfer of a ribosyl phosphate group from 5-phosphoribose 1-diphosphate to orotate, leading to the formation of orotidine monophosphate (OMP).
  Evidence for the pathway: by sequence model
Step 2 of 2: Orotidine 5'-phosphate decarboxylase, gene pyrF (PPA1003), UniProt Q6A911, EC 4.1.1.23
  orotidine 5'-phosphate + H(+) = UMP + CO2 [RHEA:11596]
  Evidence for the pathway: by sequence model

Pathway: UMP biosynthesis via de novo pathway (pyrimidine metabolism) in Cutibacterium acnes (strain DSM 16379 / KPA171202) (Propionibacterium acnes).
